A human signalling or metabolic network element (an asterisk marks a variant)

Definition
(LFA1,CD209) == ICAM3 -> (ERM+ACTN+(ACTB,ACTG1))

Steps
1. (LFA1,CD209) ((ITGAL+ITGB2), CD209) forms a complex with ICAM3.
2. ICAM3 activates (ERM+ACTN+(ACTB,ACTG1)) ((EZR, RDX, MSN)+(ACTN1, ACTN4)+(ACTB, ACTG1)).

Genes
  ITGAL; integrin subunit alpha L (GeneID 3683)
  ITGB2; integrin subunit beta 2 (GeneID 3689)
  CD209; CD209 molecule (GeneID 30835)
  ICAM3; intercellular adhesion molecule 3 (GeneID 3385)
  EZR; ezrin (GeneID 7430)
  RDX; radixin (GeneID 5962)
  MSN; moesin (GeneID 4478)
  ACTN1; actinin alpha 1 (GeneID 87)
  ACTN4; actinin alpha 4 (GeneID 81)
  ACTB; actin beta (GeneID 60)
  ACTG1; actin gamma 1 (GeneID 71)

Name of this network: ICAM3 interactions
KEGG network element N01966, Homo sapiens
Type: Reference

Network maps
  IgSF CAM signaling (nt06546)

Pathways
  IGSF CAM signaling (hsa04517)

References
  Guerra-Espinosa C et al. ICAMs in Immunity, Intercellular Adhesion and Communication. Cells 13:cells13040339 (2024) doi:10.3390/cells13040339
  Turowski P et al. Pharmacological targeting of ICAM-1 signaling in brain endothelial cells: potential for treating neuroinflammation. Cell Mol Neurobiol 25:153-70 (2005) doi:10.1007/s10571-004-1380-0
